Organism: Pseudomonas aeruginosa PAO1
Source: PAMDB

Reactions of these enzymes among the pathway's metabolites:
1. L-glutamate + N-acetyl-L-ornithine => N-acetyl-L-glutamate + L-ornithine; enzyme: glutamate N-acetyltransferase ornithine transacetylase (argJ)
2. N-acetyl-L-glutamate + ATP => N-acetylglutamyl-phosphate + ADP; enzyme: Acetylglutamate kinase (argB)

Proteins:
Argininosuccinate synthase (argG, PA3525); Argininosuccinate lyase (argH, PA5263); Aerobic respiration control sensor protein ArcB (arcB, PA5172); Ornithine carbamoyltransferase chain F (argF, PA3537); Carbamoyl-phosphate synthase large chain (carB, PA4756); Carbamoyl-phosphate synthase small chain (carA, PA4758); Amino-acid acetyltransferase (argA, PA5204); glutamate N-acetyltransferase ornithine transacetylase (argJ, PA4402); Acetylglutamate kinase (argB, PA5323); N-acetyl-gamma-glutamyl-phosphate reductase (argC, PA0662); Acetylornithine/succinyldiaminopimelate aminotransferase (argD, PA0895); probable peptidic bond hydrolase (PA5390); Acetylornithine deacetylase (argE, PA5206)

Metabolites:
acetate; 2-oxoglutarate; N-acetyl-L-ornithine; NADP+; N-acetyl-L-glutamate+5-semialdehyde; NADPH; N-acetylglutamyl-phosphate; acetyl-CoA; N-acetyl-L-glutamate; coenzyme+A; H2O; L-glutamine; L-glutamate; ammonium; hydrogen+carbonate; ADP; carbamoyl-phosphate; L-ornithine; phosphate; L-arginine; fumarate; ATP; L-citrulline; L-aspartate; H+; L-arginino-succinate; diphosphate; AMP

Pathway: arginine biosynthesis I (via L-ornithine) (ARGSYN-PWY)